DGUOK
Organism: Homo sapiens
Identifier: Q16854
Protein name: Deoxyguanosine kinase, mitochondrial

Regulation collected from pathway and interaction resources:
1. PRKCA (Protein kinase C alpha type) inhibits DGUOK [CA1, Cui2007, Wang; PMID 12890670, 9716136]
2. Signalling regulators without a cited paper, each activates DGUOK: EDN1 [Wang]
3. AR (Androgen receptor) regulates transcription of DGUOK [HTRIdb; PMID 20610535]
4. hsa-miR-297 targets the mRNA of DGUOK [miRTarBase; PMID 24158111]
5. hsa-miR-34a targets the mRNA of DGUOK [miRTarBase; PMID 24147106]
6. Binding partners, no direction known: DGUOK [HINT, HPRD; PMID 11427893]

Intercellular roles and location: intracellular